# Exosome (part 1 of 2)
KEGG BRITE hierarchy ko04147

Exosomal proteins:
Proteins found in most exosomes
  K06751 MHC1; MHC class I antigen
  K06460 CD9, TSPAN29; CD9 antigen
  K06497 CD63, MLA1, TSPAN30; CD63 antigen
  K06508 CD81, TAPA1, TSPAN28; CD81 antigen
  K05719 ITGB1, CD29; integrin beta 1
  K17253 MFGE8; lactadherin
  K06490 ICAM1, CD54; intercellular adhesion molecule 1
  K05692 ACTB_G1; actin beta/gamma 1
  K05765 CFL; cofilin
  K10413 DYNC1H; dynein cytoplasmic 1 heavy chain
  K08007 EZR, VIL2; ezrin
  K05763 MSN; moesin
  K10356 MYO1; myosin I
  K05759 PFN; profilin
  K05762 RDX; radixin
  K03283 HSPA1_6_8; heat shock 70kDa protein 1/6/8
  K04079 HSP90A, htpG; molecular chaperone HtpG
  K01623 ALDO; fructose-bisphosphate aldolase, class I [EC:4.1.2.13]
  K01689 ENO1_2_3, eno; enolase 1/2/3 [EC:4.2.1.11]
  K00134 GAPDH, gapA; glyceraldehyde 3-phosphate dehydrogenase (phosphorylating) [EC:1.2.1.12]
  K00927 PGK, pgk; phosphoglycerate kinase [EC:2.7.2.3]
  K00873 PK, pyk; pyruvate kinase [EC:2.7.1.40]
  K03767 PPIA; peptidyl-prolyl cis-trans isomerase A (cyclophilin A) [EC:5.2.1.8]
  K01273 DPEP; membrane dipeptidase [EC:3.4.13.19]
  K13279 PRDX1; peroxiredoxin 1 [EC:1.11.1.24]
  K03386 PRDX2_4, ahpC; peroxiredoxin 2/4 [EC:1.11.1.24]
  K12200 PDCD6IP, ALIX, RIM20; programmed cell death 6-interacting protein
  K12183 TSG101, STP22, VPS23; ESCRT-I complex subunit TSG101
  K05021 CLIC1; chloride intracellular channel protein 1
  K17254 SDCBP; syntenin-1
  K04630 GNAI; guanine nucleotide-binding protein G(i) subunit alpha
  K04537 GNB2; guanine nucleotide-binding protein G(I)/G(S)/G(T) subunit beta-2
  K16197 YWHAB_Q_Z; 14-3-3 protein beta/theta/zeta
  K06630 YWHAE; 14-3-3 protein epsilon
  K16198 YWHAG_H; 14-3-3 protein gamma/eta
  K03231 EEF1A; elongation factor 1-alpha
  K03234 EEF2; elongation factor 2
  K17091 ANXA1; annexin A1
  K17092 ANXA2; annexin A2
  K16646 ANXA5; annexin A5
  K17094 ANXA6; annexin A6
  K07937 ARF1_2; ADP-ribosylation factor 1/2
  K04646 CLTC; clathrin heavy chain
  K12483 EHD1; EH domain-containing protein 1
  K12477 EHD4; EH domain-containing protein 4
  K17255 GDI1_2; Rab GDP dissociation inhibitor
  K07192 FLOT, floT; flotillin
Exosomal proteins of haemopoietic cells (B-cell, T-cell, DC-cell, reticulocyte, and mast cell)
  K06752 MHC2; MHC class II antigen
  K06449 CD2; T-cell surface glycoprotein CD2
  K06453 CD3Z, CD247; CD3Z antigen, zeta polypeptide
  K06475 CD37, TSPAN26; CD37 antigen
  K06256 CD44; CD44 antigen
  K06489 CD53, MOX44, TSPAN25; CD53 antigen
  K04008 CD59; CD59 antigen
  K06509 KAI1, CD82, TSPAN27; CD82 antigen
  K05413 CD86; CD86 antigen
  K08446 ADGRE5, CD97; CD97 antigen
  K17345 TSPAN5; tetraspanin-5
  K17346 TSPAN33; tetraspanin-33
  K06730 IGSF8, CD316; immunoglobulin superfamily, member 8
  K06564 IGF2R, CD222; insulin-like growth factor 2 receptor
  K17256 IGFALS, ALS; insulin-like growth factor-binding protein complex acid labile subunit
  K13885 SCARB1; scavenger receptor class B, member 1
  K06519 SLC3A2, MDU1, CD98; solute carrier family 3, member 2
  K06476 ITGA2B, CD41; integrin alpha 2B
  K06482 ITGA3, CD49c; integrin alpha 3
  K06483 ITGA4, CD49d; integrin alpha 4
  K06484 ITGA5, CD49e; integrin alpha 5
  K06485 ITGA6, CD49f; integrin alpha 6
  K06583 ITGA7; integrin alpha 7
  K06487 ITGAV, CD51; integrin alpha V
  K05718 ITGAL, CD11a; integrin alpha L
  K06461 ITGAM, CD11b; integrin alpha M
  K06464 ITGB2, CD18; integrin beta 2
  K06493 ITGB3, CD61; integrin beta 3
  K06590 ITGB7; integrin beta 7
  K17257 ITFG1; integrin alpha FG-GAP repeat containing protein 1
  K17258 ITFG3; integrin alpha FG-GAP repeat containing protein 3
  K17259 CIB1; calcium and integrin-binding protein 1
  K17084 FERMT3, KIND3; kindlin 3
  K16506 FAT1_3; protocadherin Fat 1/3
  K06275 PARV; parvin
  K06274 VASP; vasodilator-stimulated phosphoprotein
  K17260 ACTR2, ARP2; actin-related protein 2
  K18584 ACTR3, ARP3; actin-related protein 3
  K17261 CAP1_2, SRV2; adenylyl cyclase-associated protein
  K10364 CAPZA; F-actin-capping protein subunit alpha
  K10365 CAPZB; F-actin-capping protein subunit beta
  K10368 CAPG; macrophage-capping protein
  K01528 DNM1_3; dynamin 1/3 [EC:3.6.5.5]
  K17065 DNM1L, DNM1; dynamin 1-like protein [EC:3.6.5.5]
  K04437 FLNA; filamin-A
  K05768 GSN; gelsolin
  K10396 KIF5; kinesin family member 5 (plus-end-directed kinesin ATPase) [EC:5.6.1.3]
  K17080 PHB1; prohibitin 1
  K16942 SEPT2; septin 2
  K16939 SEPT6_8_11; septin 6/8/11
  K16944 SEPT7, CDC3; septin 7
  K16938 SEPT3_9_12; septin 3/9/12
  K16365 SGTA; small glutamine-rich tetratricopeptide repeat-containing protein alpha
  K13502 STX4; syntaxin 4
  K08488 STX7; syntaxin 7
  K13813 STX12, STX13; syntaxin 12/13
  K15301 STXBP3, MUNC18-3; syntaxin-binding protein 3
  K06271 TLN; talin
  K07374 TUBA; tubulin alpha
  K17262 TBCB, CKAP1, ALF1; tubulin-specific chaperone B
  K16569 TUBGCP2, GCP2; gamma-tubulin complex component 2
  K16570 TUBGCP3, GCP3; gamma-tubulin complex component 3
  K07606 VIM; vimentin
  K09490 HSPA5, BIP; endoplasmic reticulum chaperone BiP [EC:5.6.1.10]
  K04077 groEL, HSPD1, HSP60, CPN60, ths; chaperonin GroEL [EC:5.6.1.7]
  K04043 dnaK, HSPA9; molecular chaperone DnaK
  K09493 CCT1, TCP1; T-complex protein 1 subunit alpha
  K09494 CCT2; T-complex protein 1 subunit beta
  K09495 CCT3, TRIC5; T-complex protein 1 subunit gamma
  K09496 CCT4; T-complex protein 1 subunit delta
  K09497 CCT5; T-complex protein 1 subunit epsilon
  K09498 CCT6; T-complex protein 1 subunit zeta
  K09499 CCT7; T-complex protein 1 subunit eta
  K01648 ACLY; ATP citrate (pro-S)-lyase [EC:2.3.3.8]
  K02087 CDK1, CDC2; cyclin-dependent kinase 1 [EC:2.7.11.22 2.7.11.23]
  K00665 FASN; fatty acid synthase, animal type [EC:2.3.1.85]
  K01810 GPI, pgi; glucose-6-phosphate isomerase [EC:5.3.1.9]
  K14454 GOT1, AAT2; aspartate aminotransferase, cytoplasmic [EC:2.6.1.1]
  K01278 DPP4, CD26; dipeptidyl-peptidase 4 [EC:3.4.14.5]
  K04382 PPP2C; serine/threonine-protein phosphatase 2A catalytic subunit [EC:3.1.3.16]
  K01053 gnl, RGN; gluconolactonase [EC:3.1.1.17]
  K04799 FEN1, RAD2; flap endonuclease-1 [EC:3.1.-.-]
  K00910 ADRBK, GRK; beta-adrenergic-receptor kinase [EC:2.7.11.15]
  K00088 IMPDH, guaB; IMP dehydrogenase [EC:1.1.1.205]
  K02977 RP-S27Ae, RPS27A, UBA80; ubiquitin-small subunit ribosomal protein S27Ae
  K17263 CAND1, TIP120A; cullin-associated NEDD8-dissociated protein 1
  K17264 ERP44, TXNDC4; endoplasmic reticulum resident protein 44
  K12184 VPS28; ESCRT-I complex subunit VPS28
  K12197 CHMP1, VPS46, DID2; charged multivesicular body protein 1
  K12191 CHMP2A; charged multivesicular body protein 2A
  K12194 CHMP4A_B, SNF7, VPS32A_B; charged multivesicular body protein 4A/B
  K12195 CHMP6, VPS20; charged multivesicular body protein 6
  K03178 UBE1, UBA1; ubiquitin-activating enzyme E1 [EC:6.2.1.45]
  K11836 USP5_13, UBP14; ubiquitin carboxyl-terminal hydrolase 5/13 [EC:3.4.19.12]
  K02725 PSMA1; 20S proteasome subunit alpha 6 [EC:3.4.25.1]
  K06698 PSME3; proteasome activator subunit 3 (PA28 gamma)
  K06700 PSMF1; proteasome inhibitor subunit 1 (PI31)
  K02358 tuf, TUFM; elongation factor Tu
  K03250 EIF3E, INT6; translation initiation factor 3 subunit E
  K03249 EIF3F; translation initiation factor 3 subunit F
  K03257 EIF4A; translation initiation factor 4A
  K17093 ANXA4; annexin A4
  K17095 ANXA7_11; annexin A7/11
  K01539 ATP1A; sodium/potassium-transporting ATPase subunit alpha [EC:7.2.2.13]
  K04632 GNAS; guanine nucleotide-binding protein G(s) subunit alpha
  K04536 GNB1; guanine nucleotide-binding protein G(I)/G(S)/G(T) subunit beta-1
  K07826 GNG2; guanine nucleotide-binding protein G(I)/G(S)/G(O) subunit gamma-2
  K04542 GNG5; guanine nucleotide-binding protein G(I)/G(S)/G(O) subunit gamma-5
  K04543 GNG7; guanine nucleotide-binding protein G(I)/G(S)/G(O) subunit gamma-7
  K04639 GNA13; guanine nucleotide-binding protein subunit alpha-13
  K07936 RAN; GTP-binding nuclear protein Ran
  K07828 NRAS; GTPase NRas
  K07874 RAB1A; Ras-related protein Rab-1A
  K07875 RAB1B; Ras-related protein Rab-1B
  K07877 RAB2A; Ras-related protein Rab-2A
  K07887 RAB5A; Ras-related protein Rab-5A
  K07888 RAB5B; Ras-related protein Rab-5B
  K07889 RAB5C; Ras-related protein Rab-5C
  K07897 RAB7A, YPT7; Ras-related protein Rab-7A [EC:3.6.5.2]
  K07901 RAB8A, MEL; Ras-related protein Rab-8A
  K07902 RAB8B; Ras-related protein Rab-8B
  K07903 RAB10; Ras-related protein Rab-10
  K07905 RAB11B; Ras-related protein Rab-11B
  K07907 RAB12; Ras-related protein Rab-12
  K07881 RAB14; Ras-related protein Rab-14
  K07890 RAB21; Ras-related protein Rab-21
  K07876 RAB35, RAB1C; Ras-related protein Rab-35
  K04392 RAC1; Ras-related C3 botulinum toxin substrate 1
  K07836 RAP1B; Ras-related protein Rap-1B
  K04513 RHOA; Ras homolog gene family, member A
  K07863 RHOG; Ras homolog gene family, member G
  K07939 ARF4; ADP-ribosylation factor 4
  K07941 ARF6; ADP-ribosylation factor 6
  K17265 G3BP1; Ras GTPase-activating protein-binding protein 1 [EC:5.6.2.5 5.6.2.3]
  K12489 ACAP; Arf-GAP with coiled-coil, ANK repeat and PH domain-containing protein
  K12462 ARHGDI, RHOGDI; Rho GDP-dissociation inhibitor
  K16848 IQGAP1; Ras GTPase-activating-like protein IQGAP1
  K17266 MVP; major vault protein
  K17267 COPG; coatomer subunit gamma
  K17268 COPE; coatomer subunit epsilon
  K13882 CORO1A; coronin-1A
  K05024 CLIC4; chloride intracellular channel protein 4
  K08508 SNAP23; synaptosomal-associated protein 23
  K05728 CSK; C-terminal Src kinase [EC:2.7.10.4]
  K04371 ERK, MAPK1_3; mitogen-activated protein kinase 1/3 [EC:2.7.11.24]
  K10089 M6PR; cation-dependent mannose-6-phosphate receptor
  K06503 TFRC, CD71; transferrin receptor
  K06571 TSPAN7, TM4SF2, MXS1, CD231; tetraspanin-7
  K17086 TM9SF2_4; transmembrane 9 superfamily member 2/4
  K17087 TM9SF3; transmembrane 9 superfamily member 3
  K16794 PAFAH1B1, LIS1; platelet-activating factor acetylhydrolase IB subunit alpha
  K05127 PTK7, CCK4; PTK7 protein tyrosine kinase 7 [EC:2.7.10.1]
  K13525 VCP, CDC48; transitional endoplasmic reticulum ATPase
  K04006 DAF, CD55; decay accelerating factor
  K02503 HINT1_2, hinT, hit; histidine triad (HIT) family protein [EC:3.9.1.-]
  K13158 HNRNPA2B1; heterogeneous nuclear ribonucleoprotein A2/B1
  K11251 H2A; histone H2A
  K11252 H2B; histone H2B
  K11253 H3; histone H3
  K18647 ANP32B; acidic leucine-rich nuclear phosphoprotein 32 family member B
Exosomal proteins of oligodendrocytes
  K01121 CNP; 2',3'-cyclic-nucleotide 3'-phosphodiesterase [EC:3.1.4.37]
  K17269 MBP; myelin basic protein
  K17270 MOG; myelin-oligodendrocyte glycoprotein
  K17271 PLP1; myelin proteolipid protein
Exosomal proteins of cortical neuronal cells
  K13624 CP; ceruloplasmin [EC:1.16.3.1]
  K05614 SLC1A3, EAAT1; solute carrier family 1 (glial high affinity glutamate transporter), member 3
Exosomal proteins of microglial cells
  K11140 ANPEP, CD13; aminopeptidase N [EC:3.4.11.2]
  K17272 BASP1; brain acid soluble protein 1
  K04391 CD14; monocyte differentiation antigen CD14
  K04393 CDC42; cell division control protein 42
  K01363 CTSB; cathepsin B [EC:3.4.22.1]
  K03249 EIF3F; translation initiation factor 3 subunit F
  K07983 FCER1G; high affinity immunoglobulin epsilon receptor subunit gamma
  K17273 FCRL6; Fc receptor-like protein 6
  K06831 LGALS3; galectin-3
  K01059 LPL; lipoprotein lipase [EC:3.1.1.34]
  K08179 SLC16A1; MFS transporter, MCT family, solute carrier family 16 (monocarboxylic acid transporters), member 1
  K17274 S100A10; protein S100-A10
  K10373 TPM1; tropomyosin 1
  K17275 PLS1; plastin-1
  K17276 LCP1, PLS2; plastin-2
Exosomal proteins of epithelial cells
  K06752 MHC2; MHC class II antigen
  K06487 ITGAV, CD51; integrin alpha V
  K06589 ITGB6; integrin beta 6
  K17277 EPS8; epidermal growth factor receptor kinase substrate 8
  K06790 GPA33; cell surface A33 antigen
  K01278 DPP4, CD26; dipeptidyl-peptidase 4 [EC:3.4.14.5]
  K00933 E2.7.3.2; creatine kinase [EC:2.7.3.2]
  K00016 LDH, ldh; L-lactate dehydrogenase [EC:1.1.1.27]
  K01395 MEP1A; meprin A [EC:3.4.24.18]
  K07604 KRT1; type I keratin, acidic
  K07605 KRT2; type II keratin, basic
  K08486 STX1B_2_3; syntaxin 1B/2/3
  K15300 STXBP2, MUNC18-2; syntaxin-binding protein 2
  K06737 EPCAM, TACSTD1, CD326; epithelial cell adhesion molecule
Exosomal proteins of hepatic cells
  K16141 ALB; serum albumin
  K04524 APOE; apolipoprotein E
  K10063 ASGR1; asialoglycoprotein receptor 1
  K03989 C4; complement component 4
  K17252 CLU; clusterin
  K04644 CLTA, LCA; clathrin light chain A
  K03904 FGB; fibrinogen beta chain
  K01313 F2; coagulation factor II (thrombin) [EC:3.4.21.5]
  K04346 GNA12; guanine nucleotide-binding protein subunit alpha-12
  K13822 HBA; hemoglobin subunit alpha
  K03898 KNG, BK; kininogen
  K06528 LAMP1_2, CD107; lysosomal-associated membrane protein 1/2
  K12755 MYL9; myosin regulatory light chain 9
  K12758 MYLPF; fast skeletal myosin light chain 2
  K17278 PGRMC1_2; membrane-associated progesterone receptor component
  K01045 PON; arylesterase / paraoxonase [EC:3.1.1.2 3.1.8.1]
  K17279 REEP5_6, YOP1; receptor expression-enhancing protein 5/6
  K07882 RAB3A; Ras-related protein Rab-3A
  K14347 SLC10A7, P7; solute carrier family 10 (sodium/bile acid cotransporter), member 7
Exosomal proteins of breast milk
  K06752 MHC2; MHC class II antigen
  K05681 ABCG2, CD338; ATP-binding cassette, subfamily G (WHITE), member 2
  K01897 ACSL, fadD; long-chain-fatty-acid---CoA ligase [EC:6.2.1.3]
  K08767 ANGPTL4, PGAR; angiopoietin-like 4
  K07966 B4GALT1; beta-1,4-galactosyltransferase 1 [EC:2.4.1.22 2.4.1.90 2.4.1.38 2.4.1.-]
  K08055 B2M; beta-2-microglobulin
  K06712 BTN, CD277; butyrophilin
  K12298 CEL; bile salt-stimulated lipase [EC:3.1.1.3 3.1.1.13]
  K06259 CD36; CD36 antigen
  K04393 CDC42; cell division control protein 42
  K17280 CHRDL2; chordin-like protein 2
  K08660 CNDP2; cytosolic nonspecific dipeptidase [EC:3.4.13.18]
  K17281 CSN1S1; alpha-S1-casein
  K17107 CSN2; beta-casein
  K17282 CSN3; kappa-casein
  K08752 FABP3; fatty acid-binding protein 3, muscle and heart
  K00665 FASN; fatty acid synthase, animal type [EC:2.3.1.85]
  K13649 FOLR; folate receptor
  K04619 GPRC5B; G protein-coupled receptor family C group 5 member B
  K06852 HAPLN3; hyaluronan and proteoglycan link protein 3
  K16848 IQGAP1; Ras GTPase-activating-like protein IQGAP1
  K06485 ITGA6, CD49f; integrin alpha 6
  K17283 LTF; lactotransferrin [EC:3.4.21.-]
  K01059 LPL; lipoprotein lipase [EC:3.1.1.34]
  K00016 LDH, ldh; L-lactate dehydrogenase [EC:1.1.1.27]
  K07253 MIF; phenylpyruvate tautomerase [EC:5.3.2.1]
  K06568 MUC1, CD227; mucin-1
  K17266 MVP; major vault protein
  K13073 PIGR; polymeric immunoglobulin receptor
  K17284 PLIN2, ADRP; perilipin-2
  K17285 SELENBP1; methanethiol oxidase [EC:1.8.3.4]
  K14683 SLC34A, NPT, nptA; solute carrier family 34 (sodium-dependent phosphate cotransporter)
  K17286 STOM; stomatin
  K17287 TC2N; tandem C2 domains nuclear protein
  K10159 TLR2, CD282; toll-like receptor 2
  K17288 TACSTD2; tumor-associated calcium signal transducer 2
  K08770 UBB_C; ubiquitin B/C
  K00106 XDH; xanthine dehydrogenase/oxidase [EC:1.17.1.4 1.17.3.2]
Exosomal proteins of other body fluids (saliva and urine)
  K06256 CD44; CD44 antigen
  K04008 CD59; CD59 antigen
  K06509 KAI1, CD82, TSPAN27; CD82 antigen
  K06514 THY1, CD90; Thy-1 cell surface antigen
  K06480 ITGA1, CD49a; integrin alpha 1
  K06591 ITGB8; integrin beta 8
  K09864 AQP1; aquaporin-1
  K09865 AQP2; aquaporin-2
  K04659 THBS2S; thrombospondin 2/3/4/5
  K17260 ACTR2, ARP2; actin-related protein 2
  K18584 ACTR3, ARP3; actin-related protein 3
  K05699 ACTN1_4; actinin alpha 1/4
  K21073 ACTN2_3; actinin alpha 2/3
  K07374 TUBA; tubulin alpha
  K07375 TUBB; tubulin beta
  K07604 KRT1; type I keratin, acidic
  K07605 KRT2; type II keratin, basic
  K04455 HSPB1; heat shock protein beta-1
  K09490 HSPA5, BIP; endoplasmic reticulum chaperone BiP [EC:5.6.1.10]
  K04077 groEL, HSPD1, HSP60, CPN60, ths; chaperonin GroEL [EC:5.6.1.7]
  K00626 ACAT, atoB; acetyl-CoA C-acetyltransferase [EC:2.3.1.9]
  K01283 ACE, CD143; peptidyl-dipeptidase A [EC:3.4.15.1]
  K09708 ACE2, ACEH; angiotensin-converting enzyme 2 [EC:3.4.17.23]
  K17360 ACOT7; acyl-coenzyme A thioesterase 7 [EC:3.1.2.2]
  K14677 ACY1; aminoacylase [EC:3.5.1.14]
  K01251 AHCY, ahcY; adenosylhomocysteinase [EC:3.13.2.1]
  K00939 adk, AK; adenylate kinase [EC:2.7.4.3]
  K00759 APRT, apt; adenine phosphoribosyltransferase [EC:2.4.2.7]
  K18222 ARSE; arylsulfatase E [EC:3.1.6.-]
  K12348 ASAH1; acid ceramidase [EC:3.5.1.23]
  K01755 argH, ASL; argininosuccinate lyase [EC:4.3.2.1]
  K01940 argG, ASS1; argininosuccinate synthase [EC:6.3.4.5]
  K02154 ATPeV0A, ATP6N; V-type H+-transporting ATPase subunit a
  K02147 ATPeV1B, ATP6B; V-type H+-transporting ATPase subunit B
  K01539 ATP1A; sodium/potassium-transporting ATPase subunit alpha [EC:7.2.2.13]
  K18245 CA2; carbonic anhydrase 2 [EC:4.2.1.1]
  K18246 CA4; carbonic anhydrase 4 [EC:4.2.1.1]
  K18258 CRYM; thiomorpholine-carboxylate dehydrogenase [EC:1.5.1.25]
  K13289 CTSA, CPY; cathepsin A (carboxypeptidase C) [EC:3.4.16.5]
  K01275 CTSC; cathepsin C [EC:3.4.14.1]
  K01379 CTSD; cathepsin D [EC:3.4.23.5]
  K01758 CTH; cystathionine gamma-lyase [EC:4.4.1.1]
  K01482 DDAH, ddaH; dimethylargininase [EC:3.5.3.18]
  K01593 DDC, TDC; aromatic-L-amino-acid/L-tryptophan decarboxylase [EC:4.1.1.28 4.1.1.105]
  K01464 DPYS, dht, hydA; dihydropyrimidinase [EC:3.5.2.2]
  K01415 ECE; endothelin-converting enzyme [EC:3.4.24.71]
  K01327 ELANE; leukocyte elastase [EC:3.4.21.37]
  K11141 ENPEP, CD249; glutamyl aminopeptidase [EC:3.4.11.7]
  K01555 FAH, fahA; fumarylacetoacetase [EC:3.7.1.2]
  K03841 FBP, fbp; fructose-1,6-bisphosphatase I [EC:3.1.3.11]
  K13990 FTCD; glutamate formiminotransferase / formiminotetrahydrofolate cyclodeaminase [EC:2.1.2.5 4.3.1.4]
  K01206 FUCA; alpha-L-fucosidase [EC:3.2.1.51]
  K01538 FXYD2, ATP1G1; sodium/potassium-transporting ATPase subunit gamma (FXYD domain-containing ion transport regulator 2)
  K12316 GAA; lysosomal alpha-glucosidase [EC:3.2.1.20]
  K00849 galK, GALK1; galactokinase [EC:2.7.1.6]
  K00700 GBE1, glgB; 1,4-alpha-glucan branching enzyme [EC:2.4.1.18]
  K01228 MOGS; mannosyl-oligosaccharide glucosidase [EC:3.2.1.106]
  K00864 glpK, GK; glycerol kinase [EC:2.7.1.30]
  K12309 GLB1, ELNR1; beta-galactosidase [EC:3.2.1.23]
  K01915 glnA, GLUL; glutamine synthetase [EC:6.3.1.2]
  K01810 GPI, pgi; glucose-6-phosphate isomerase [EC:5.3.1.9]
  K14454 GOT1, AAT2; aspartate aminotransferase, cytoplasmic [EC:2.6.1.1]
  K21456 GSS; glutathione synthase [EC:6.3.2.3]
  K01698 hemB, ALAD; porphobilinogen synthase [EC:4.2.1.24]
  K00546 HNMT; histamine N-methyltransferase [EC:2.1.1.8]
  K00457 HPD, hppD; 4-hydroxyphenylpyruvate dioxygenase [EC:1.13.11.27]
  K00069 HPGD; 15-hydroxyprostaglandin dehydrogenase (NAD) [EC:1.1.1.141]
  K15048 KALRN; kalirin [EC:2.7.11.1]
  K00846 KHK; ketohexokinase [EC:2.7.1.3]
  K14756 KL; klotho [EC:3.2.1.31]
  K01325 KLK1_2; tissue kallikrein [EC:3.4.21.35]
  K08844 LRRK2; leucine-rich repeat kinase 2 [EC:2.7.11.1]
  K01900 LSC2; succinyl-CoA synthetase beta subunit [EC:6.2.1.4 6.2.1.5]
  K13915 LYZ; lysozyme C [EC:3.2.1.17]
  K01389 MME, CD10; neprilysin [EC:3.4.24.11]
  K10789 MPO; myeloperoxidase [EC:1.11.2.2]
  K00288 MTHFD; methylenetetrahydrofolate dehydrogenase (NADP+) / methenyltetrahydrofolate cyclohydrolase / formyltetrahydrofolate synthetase [EC:1.5.1.5 3.5.4.9 6.3.4.3]
  K01205 NAGLU; alpha-N-acetylglucosaminidase [EC:3.2.1.50]
  K18051 PRKCH; novel protein kinase C eta type [EC:2.7.11.13]
  K01724 PCBD, phhB; 4a-hydroxytetrahydrobiopterin dehydratase [EC:4.2.1.96]
  K01077 ALP, phoA, phoB; alkaline phosphatase [EC:3.1.3.1]
  K00058 serA, PHGDH; D-3-phosphoglycerate dehydrogenase / 2-oxoglutarate reductase [EC:1.1.1.95 1.1.1.399]
  K12406 PKLR; pyruvate kinase isozymes R/L [EC:2.7.1.40]
  K00473 PLOD1; procollagen-lysine,2-oxoglutarate 5-dioxygenase 1 [EC:1.14.11.4]
  K00602 purH; phosphoribosylaminoimidazolecarboxamide formyltransferase / IMP cyclohydrolase [EC:2.1.2.3 3.5.4.10]
  K01312 PRSS1_2_3; trypsin [EC:3.4.21.4]
  K00072 SPR; sepiapterin reductase [EC:1.1.1.153]
  K06013 STE24; STE24 endopeptidase [EC:3.4.24.84]
  K01279 TPP1, CLN2; tripeptidyl-peptidase I [EC:3.4.14.9]
  K12567 TTN; titin [EC:2.7.11.1]
  K12184 VPS28; ESCRT-I complex subunit VPS28
  K12185 VPS37; ESCRT-I complex subunit VPS37
  K12188 SNF8, EAP30; ESCRT-II complex subunit VPS22
  K12189 VPS25, EAP20; ESCRT-II complex subunit VPS25
  K12190 VPS36, EAP45; ESCRT-II complex subunit VPS36
  K12197 CHMP1, VPS46, DID2; charged multivesicular body protein 1
  K12191 CHMP2A; charged multivesicular body protein 2A
  K12192 CHMP2B; charged multivesicular body protein 2B
  K12193 VPS24, CHMP3; charged multivesicular body protein 3
  K12194 CHMP4A_B, SNF7, VPS32A_B; charged multivesicular body protein 4A/B
  K24782 CHMP4C, SNF7, VPS32C; charged multivesicular body protein 4C
  K12195 CHMP6, VPS20; charged multivesicular body protein 6
  K15053 CHMP7; charged multivesicular body protein 7
  K08770 UBB_C; ubiquitin B/C
  K03178 UBE1, UBA1; ubiquitin-activating enzyme E1 [EC:6.2.1.45]
  K12462 ARHGDI, RHOGDI; Rho GDP-dissociation inhibitor
  K00002 AKR1A1, adh; alcohol dehydrogenase (NADP+) [EC:1.1.1.2]
  K00522 FTH1; ferritin heavy chain [EC:1.16.3.1]
  K17093 ANXA4; annexin A4
  K17095 ANXA7_11; annexin A7/11
  K17099 ANXA13; annexin A13
  K02833 HRAS; GTPase HRas
  K07828 NRAS; GTPase NRas
  K04513 RHOA; Ras homolog gene family, member A
  K07863 RHOG; Ras homolog gene family, member G
  K07836 RAP1B; Ras-related protein Rap-1B
  K07874 RAB1A; Ras-related protein Rab-1A
  K07875 RAB1B; Ras-related protein Rab-1B
  K07877 RAB2A; Ras-related protein Rab-2A
  K06108 RAB3B; Ras-related protein Rab-3B
  K07884 RAB3D; Ras-related protein Rab-3D
  K07887 RAB5A; Ras-related protein Rab-5A
  K07888 RAB5B; Ras-related protein Rab-5B
  K07889 RAB5C; Ras-related protein Rab-5C
  K07897 RAB7A, YPT7; Ras-related protein Rab-7A [EC:3.6.5.2]
  K07901 RAB8A, MEL; Ras-related protein Rab-8A
  K07902 RAB8B; Ras-related protein Rab-8B
  K07903 RAB10; Ras-related protein Rab-10
  K07904 RAB11A; Ras-related protein Rab-11A
  K07905 RAB11B; Ras-related protein Rab-11B
  K06109 RAB13; Ras-related protein Rab-13
  K07881 RAB14; Ras-related protein Rab-14
  K07890 RAB21; Ras-related protein Rab-21
  K07886 RAB27B; Ras-related protein Rab-27B
  K07876 RAB35, RAB1C; Ras-related protein Rab-35
  K04392 RAC1; Ras-related C3 botulinum toxin substrate 1
  K14753 RACK1; guanine nucleotide-binding protein subunit beta-2-like 1 protein
  K16848 IQGAP1; Ras GTPase-activating-like protein IQGAP1
  K05767 IQGAP2_3; Ras GTPase-activating-like protein IQGAP2/3
  K04632 GNAS; guanine nucleotide-binding protein G(s) subunit alpha
  K04634 GNAQ; guanine nucleotide-binding protein G(q) subunit alpha
  K04534 GNAO, G-ALPHA-O; guanine nucleotide-binding protein G(o) subunit alpha
  K04539 GNB5; guanine nucleotide-binding protein subunit beta-5
  K04543 GNG7; guanine nucleotide-binding protein G(I)/G(S)/G(O) subunit gamma-7
  K04347 GNG12; guanine nucleotide-binding protein G(I)/G(S)/G(O) subunit gamma-12
  K04635 GNA11; guanine nucleotide-binding protein subunit alpha-11
  K05658 ABCB1, CD243; ATP-binding cassette, subfamily B (MDR/TAP), member 1 [EC:7.6.2.2]
  K05033 ABCC9, SUR2; ATP-binding cassette subfamily C (CFTR/MRP) member 9
  K05664 ABCB11; ATP-binding cassette, subfamily B (MDR/TAP), member 11
  K07938 ARF3; ADP-ribosylation factor 3
  K07939 ARF4; ADP-ribosylation factor 4
  K07940 ARF5; ADP-ribosylation factor 5
  K07951 ARL6, BBS3; ADP-ribosylation factor-like protein 6
  K18259 AMN; protein amnionless
  K18260 CC2D1; coiled-coil and C2 domain-containing protein 1
  K13738 CD2AP; CD2-associated protein
  K16835 CETP; cholesteryl ester transfer protein
  K04004 CFH, HF1; complement factor H
  K01333 CFI; complement factor I [EC:3.4.21.45]
  K06823 COL18A; collagen type XVIII alpha
  K06238 COL6A; collagen type VI alpha
  K05236 COPA, RET1; coatomer subunit alpha
  K09542 CRYAB; crystallin, alpha B
